Organism: Leptospira biflexa serovar Patoc (strain Patoc 1 / ATCC 23582 / Paris)

Member: UDP-3-O-acylglucosamine N-acyltransferase, gene lpxD (LEPBI_I0657), UniProt B0SKN3, EC 2.3.1.191
  a UDP-3-O-[(3R)-3-hydroxyacyl]-alpha-D-glucosamine + a (3R)-hydroxyacyl-[ACP] = a UDP-2-N,3-O-bis[(3R)-3-hydroxyacyl]-alpha-D-glucosamine + holo-[ACP] + H(+) [RHEA:53836]
  Evidence for the pathway: by sequence model

Pathway: LPS lipid A biosynthesis (bacterial outer membrane biogenesis) in Leptospira biflexa serovar Patoc (strain Patoc 1 / ATCC 23582 / Paris).
